# clozapine
Type: chemical
Organism: Homo sapiens
Identifier: CHEBI:3766

Targets:
1. clozapine (chemical) up-regulates the activity of HTR1A by chemical activation. PMID 8935801, PMID 9760039
2. clozapine (chemical) up-regulates the activity of HTR1B by chemical activation. PMID 8935801
3. clozapine (chemical) up-regulates the activity of HTR1D by chemical activation. PMID 8935801
4. clozapine (chemical) up-regulates the activity of HTR1E by chemical activation. PMID 8935801
5. clozapine (chemical) up-regulates the activity of HTR1F by chemical activation. PMID 8935801
6. clozapine (chemical) down-regulates the activity of DRD2 by chemical inhibition. PMID 1975644
7. clozapine (chemical) down-regulates the activity of DRD3 by chemical inhibition. PMID 1975644
8. clozapine (chemical) down-regulates the activity of HRH1 by chemical inhibition. PMID 8935801
9. clozapine (chemical) down-regulates the activity of HTR2A by chemical inhibition. PMID 8935801
10. clozapine (chemical) down-regulates the activity of HTR2B by chemical inhibition. PMID 9459568